Ligand: Cacna1c
Organism: Mus musculus
Protein name: Voltage-dependent L-type calcium channel subunit alpha-1C

Receptors in cell-cell communication lists:
Rims1 (Regulating synaptic membrane exocytosis protein 1): listed by Baccin 2020; most lists have ligand and receptor the other way round; membrane ligand; curators' verdict: not expressed